Enzyme: Transferred to 6.2.1.71
EC 2.7.7.58
Class: Transferases > Transferring phosphorus-containing groups > Nucleotidyltransferases

## Comment
* Transferred entry: (2,3-dihydroxybenzoyl)adenylate synthase. Now included in EC 6.2.1.71, 2,3-dihydroxybenzoate[aryl-carrier protein] ligase

## History
* EC 2.7.7.58 created 1992, deleted 2021
